Tnrc6c: innate immunity interactions
Curated in InnateDB. Organism: Mus musculus.

Complex of 291 interactors (physical association; G3bp1 rna, Mug1 rna, Sepsecs rna, Kif24 rna, Rtn3 rna, Tmem210 rna, Bpifb5 rna, Bcas1 rna, Mamld1 rna, 4933411K16Rik rna, Mfge8 rna, Tead3 rna, Cope rna, P4htm rna, Dnttip1 rna, Rab11fip2 rna, Dnajc10 rna, Src rna, Fbxo28 rna, Fstl4 rna, Mrpl15 rna, Zc3h10 rna, Mob3b rna, Mt4 rna, Bdkrb1 rna, Hmox1 rna, 6030452D12Rik rna, Ubr3 rna, Ikbke rna, Ctnna1 rna, Dcaf7 rna, Kndc1 rna, Camk1g rna, Dcaf5 rna, Hira rna, Ranbp2 rna, Kpnb1 rna, Mink1 rna, BC025446 rna, 1700019G17Rik rna, Ddx17 rna, Taar9 rna, Pgf rna, Mapk8ip2 rna, Rps2 rna, Slc25a4 rna, Chid1 rna, Slc25a1 rna, Pycrl rna, Tmprss3 rna, Gm6460 rna, Draxin rna, Tnxb rna, Fus rna, Rangap1 rna, Stk17b rna, Gtpbp6 rna, Fgfr4 rna, Miox rna, 2310061C15Rik rna, Tnrc6c rna, Nlrc5 rna, Epn1 rna, Dlst rna, Neu1 rna, Asb13 rna, Rere rna, Luc7l2 rna, Srsf1 rna, Ccnc rna, Ebf4 rna, Chd4 rna, Mknk2 rna, Hadh rna, Scarf2 rna, 2310036O22Rik rna, Acsf2 rna, Cxcr4 rna, Ddi2 rna, Mtch2 rna, Zfp692 rna, Ifngr2 rna, March6 rna, Rundc3a rna, Snhg3 rna, Kpna2 rna, Sox15 rna, BC005537 rna, Hdac10 rna, Pcsk7 rna, Npm3 rna, Pfkl rna, Gabarap rna, Serpina10 rna, Ddx51 rna, Sdk2 rna, Csnk1g2 rna, Pi4ka rna, Rnf115 rna, Sumo3 rna, Gnpat rna, Masp2 rna, Tbrg4 rna, Vamp2 rna, Sdf2l1 rna, Alg9 rna, Cth rna, Parvg rna, Tssk5 rna, Sh3rf1 rna, Zranb2 rna, Sec24c rna, Recql5 rna, Psmd6 rna, Parl rna, Rsl24d1 rna, Rnf5 rna, Mdn1 rna, Rab4b rna, Rexo1 rna, Thumpd3 rna, Atp13a2 rna, Pou2af1 rna, Timm23 rna, Chd3 rna, Tmbim6 rna, Ifrd2 rna, Srsf5 rna, Gnas rna, Smg5 rna, Hnrnpab rna, Mal rna, Pex19 rna, Srpr rna, Rnf4 rna, Olfr1163 rna, Traf2 rna, Bap1 rna, Aspa rna, Shisa5 rna, Acaca rna, Ddx50 rna, Olfr684 rna, Rbx1 rna, Coq6 rna, Dtnb rna, Eif4g1 rna, Morc2a rna, Opn5 rna, Anapc2 rna, Lrrc33 rna, Rabggtb rna, Pdia6 rna, Tcf3 rna, Glt8d1 rna, Wdr61 rna, Inhbb rna, Adnp2 rna, Ilf3 rna, Ubp1 rna, Ranbp3 rna, R3hdm1 rna, Mcm7 rna, Xrn2 rna, Hiat1 rna, Mcm4 rna, Pa2g4 rna, P2rx4 rna, Dand5 rna, Slc29a1 rna, Elovl1 rna, Ccna2 rna, Rbm38 rna, Dtymk rna, Appbp2 rna, ORF61 rna, Mef2d rna, Mkrn1 rna, Tkt rna, Ddx49 rna, Dgkz rna, Amy1 rna, Nat10 rna, Ankzf1 rna, Cabin1 rna, Ptp4a2 rna, Lactb2 rna, Pml rna, Imp3 rna, Polr2d rna, Bst2 rna, Emd rna, 2010204K13Rik rna, D4Wsu53e rna, Lrrc71 rna, Rcl1 rna, Arhgap23 rna, Ahcy rna, Bhlhe40 rna, Cyb5r1 rna, Bag3 rna, Ivns1abp rna, Lphn1 rna, Ak2 rna, Spcs3 rna, Tug1 rna, Nedd8 rna, B4galt1 rna, Pitpnm2 rna, 2410001C21Rik rna, Actc1 rna, Rasal1 rna, Rnf123 rna, TDPOZ1 rna, 1300001I01Rik rna, Xrcc6bp1 rna, Rer1 rna, Cyb5b rna, Pcnp rna, Stmn1 rna, Nup62 rna, Gna11 rna, Ncapd2 rna, Dpp7 rna, Vipas39 rna, Arfgap1 rna, Cd72 rna, Mll2 rna, Klhdc2 rna, Mll3 rna, Rmnd1 rna, 2810008D09Rik rna, Wdr77 rna, Slc35c2 rna, Tlk2 rna, Pdcd6 rna, Irf3 rna, Rgl2 rna, Rrnad1 rna, Clk1 rna, BC005624 rna, Zcchc17 rna, Fermt3 rna, Dync1li1 rna, Ing4 rna, Ace rna, Mettl22 rna, Tef rna, Dnaja3 rna, Pafah1b3 rna, Pdcd11 rna, Atp2a1 rna, Sall1 rna, Ctsa rna, Atg4d rna, Rbm6 rna, Slc25a12 rna, Psmb7 rna, Dctn2 rna, Ino80 rna, Chtop rna, Fbxl3 rna, Bmi1 rna, Csnk1d rna, Arl1 rna, Clcn4-2 rna, Tuba3a rna, Oxct1 rna, Trim25 rna, Tbc1d23 rna, Pnp rna, Mbtd1 rna, Trim11 rna, Akt3 rna, Kif1c rna, Prpsap1 rna, Smap2 rna, Larp1 rna, Olfr456 rna, Supt4h1 rna, Spata2 rna, Uhrf1bp1l rna, Sae1 rna). rna immunoprecipitation, B cell, spleen, PMID 23553835